CAPG (capping protein (actin filament), gelsolin-like)
Signalling relations curated in SPIKE. Organism: Homo sapiens.

Upstream: MYC inhibits (-) CAPG by transcription regulation. MYC putative target genes [Zeller 2006, PMID 17093053]
Interacts with: PTP4A3 (IP) [PMID 17353931]